MNXR184325: tyrosine--tRNA ligase

Reaction: diphosphate + AMP = ATP + TYR-tRNAs + L-tyrosine
Not balanced or not checked.
Compounds:
- diphosphate (MNXM11; chebi:33019), HO7P2, charge -3, SMILES [H]OP(=O)([O-])OP(=O)([O-])[O-]
- AMP (MNXM728294; chebi:456215), C10H12N5O7P, charge -2, SMILES NC1=NC=NC2=C1N=CN2[C@@H]1O[C@H](COP(=O)([O-])[O-])[C@@H](O)[C@H]1O
- ATP (MNXM3; chebi:30616), C10H12N5O13P3, charge -4, SMILES NC1=NC=NC2=C1N=CN2[C@@H]1O[C@H](COP(=O)([O-])OP(=O)([O-])OP(=O)([O-])[O-])[C@@H](O)[C@H]1O
- TYR-tRNAs (MNXM722333; seedM:cpd28243), C28H34N11O21P3*, charge -3, SMILES [*]OP(=O)([O-])OC[C@H]1O[C@@H](N2C=CC(N)=NC2=O)[C@H](O)[C@@H]1OP(=O)([O-])OC[C@H]1O[C@@H](N2C=CC(N)=NC2=O)[C@H](O)[C@@H]1OP(=O)([O-])OC[C@H]1O[C@@H](N2C=NC3=C(N)N=CN=C32)[C@H](O)[C@@H]1O
- L-tyrosine (MNXM76; chebi:58315), C9H11NO3, charge 0, SMILES [NH3+][C@@H](CC1=CC=C(O)C=C1)C(=O)[O-]
EC numbers: 6.1.1.1 (tyrosine--tRNA ligase)

The same reaction in each source database:
- ModelSEED rxn41935: ATP + L-Tyrosine + TYR-tRNAs = PPi + AMP
